Source: MetaCyc pathway diagram

Processes:
1. 2 H2O + benzoyl-CoA + 2 ATP + 2 a reduced ferredoxin [iron-sulfur] cluster <=> cyclohex-1,5-diene-1-carbonyl-CoA + 2 phosphate + 2 an oxidized ferredoxin [iron-sulfur] cluster + 2 ADP
   catalysed by: benzoyl-CoA reductase (BadG, BadF, BadD, BadE); cyclohex-1-ene-1-carbonyl-CoA dehydrogenase; benzoyl-CoA reductase (BcrC, BcrD, BcrB, BcrA)
2. cyclohex-1,5-diene-1-carbonyl-CoA + H2O <=> 6-hydroxycyclohex-1-ene-1-carbonyl-CoA
   catalysed by: Dch; BamR
3. NAD+ + 6-hydroxycyclohex-1-ene-1-carbonyl-CoA <=> H+ + NADH + 6-oxocyclohex-1-ene-1-carbonyl-CoA
   catalysed by: Had
4. H2O + 6-oxocyclohex-1-ene-1-carbonyl-CoA => 2-hydroxy-6-oxocyclohexane-1-carbonyl-CoA
5. H2O + 2-hydroxy-6-oxocyclohexane-1-carbonyl-CoA => H+ + 3-hydroxypimeloyl-CoA
6. 3-hydroxypimeloyl-CoA + NAD+ => H+ + NADH + 3-oxopimeloyl-CoA
7. coenzyme A + 3-oxopimeloyl-CoA => glutaryl-CoA + acetyl-CoA

The pathway described above is: benzoyl-CoA degradation II (anaerobic)

Identifier: CENTBENZCOA-PWY
